Nkd2: innate immunity interactions
Curated in InnateDB. Organism: Mus musculus.

- Ikzf1 interacts with Nkd2 (physical association; Nkd2 dna). unspecified method, precursor B cell, bone marrow cell, PMID 24509509